MNXR207016: reaction in the MetaNetX namespace

Reaction: triol metabolite of pravastatin (MNXM1583135) + 2 NADP(+) (MNXM5) + H2O2 (MNXM732620) = pravastatin (MNXM680760) + 2 O2 (MNXM735438) + 2 NADPH (MNXM738702)
Not balanced or not checked.
Compounds:
- triol metabolite of pravastatin (MNXM1583135; vmhM:tripvs), C23H37NaO9, charge 0, SMILES CCC(C)C(=O)OC1CC(O)C(O)C2=CC(O)C(C)C(CCC(O)CC(O)CC(=O)[O-])C21.[Na+]
- NADP(+) (MNXM5; chebi:58349), C21H25N7O17P3, charge -3, SMILES NC(=O)C1=CC=C[N+]([C@@H]2O[C@H](COP(=O)([O-])OP(=O)([O-])OC[C@H]3O[C@@H](N4C=NC5=C4N=CN=C5N)[C@H](OP(=O)([O-])[O-])[C@@H]3O)[C@@H](O)[C@H]2O)=C1
- H2O2 (MNXM732620; chebi:16240), H2O2, charge 0, SMILES [H]OO[H]
- pravastatin (MNXM680760; chebi:63660), C23H35O7, charge -1, SMILES CC[C@H](C)C(=O)O[C@H]1C[C@H](O)C=C2C=C[C@H](C)[C@H](CC[C@@H](O)C[C@@H](O)CC(=O)[O-])[C@H]21
- O2 (MNXM735438; chebi:15379), O2, charge 0, SMILES O=O
- NADPH (MNXM738702; chebi:57783), C21H26N7O17P3, charge -4, SMILES NC(=O)C1=CN([C@@H]2O[C@H](COP(=O)([O-])OP(=O)([O-])OC[C@H]3O[C@@H](N4C=NC5=C4N=CN=C5N)[C@H](OP(=O)([O-])[O-])[C@@H]3O)[C@@H](O)[C@H]2O)C=CC1

The same reaction in each source database:
- VMH TRIPVShc: 2 O2 + 2 h + 2 Nicotinamide adenine dinucleotide phosphate - reduced + pravastatin => 2 Nicotinamide adenine dinucleotide phosphate + Hydrogen peroxide + triol metabolite of pravastatin
